# Cytochrome b (gene cytb, UniProt B8XJW1, BMDBP01539)

Organism: Bos taurus
Type: enzyme
General function: Energy production and conversion

## Associated metabolites
Iron; Heme